TRNA modification in Ralstonia pickettii (strain 12J)

Class: tRNA modification

Member: tRNA-cytidine(32) 2-sulfurtransferase, gene ttcA (Rpic_0060), UniProt B2UD46, EC 2.8.1.-
  cytidine(32) in tRNA + S-sulfanyl-L-cysteinyl-[cysteine desulfurase] + AH2 + ATP => 2-thiocytidine(32) in tRNA + L-cysteinyl-[cysteine desulfurase] + A + AMP + diphosphate + H(+) [RHEA:57048]
  Cofactors: Mg(2+), [4Fe-4S] cluster
  Location: Cytoplasm
  Function: Catalyzes the ATP-dependent 2-thiolation of cytidine in position 32 of tRNA, to form 2-thiocytidine (s(2)C32). The sulfur atoms are provided by the cysteine/cysteine desulfurase (IscS) system.
  Evidence for the pathway: by sequence model
